Mianserin
Bombyx mori, Comparative Toxicogenomics Database, MeSH D008803

Interactions in context:
- [Mianserin binds to and results in decreased activity of OAMB protein] inhibits the reaction [Octopamine results in increased abundance of Cyclic AMP] (PMID 17201769)
